Pathway figure: Chemical structures of methamphetamine and its products of metabolism
Paper: A Mechanistic Review on Toxicity Effects of Methamphetamine. Fitri Fareez Ramli, et al. Int J Med Sci. 2025;22(3). PMC11783064, F1

Caption: Chemical structures of methamphetamine and its products of metabolism. A. (S) (+) methamphetamine. B. ® (-) methamphetamine. C. Metabolic pathway of methamphetamine Adapted from Abbruscato and Trippier 11
